Organism: Mycobacterium tuberculosis (strain ATCC 25177 / H37Ra)

Sub-pathway: N-acetyl-alpha-D-glucosamine 1-phosphate from alpha-D-glucosamine 6-phosphate (route II)
Step 2 of 2: Bifunctional protein GlmU, gene glmU (MRA_1026), UniProt A5U161, EC 2.7.7.23, 2.3.1.157
  alpha-D-glucosamine 1-phosphate + acetyl-CoA = N-acetyl-alpha-D-glucosamine 1-phosphate + CoA + H(+) [RHEA:13725]
  N-acetyl-alpha-D-glucosamine 1-phosphate + UTP + H(+) = UDP-N-acetyl-alpha-D-glucosamine + diphosphate [RHEA:13509]
  Cofactors: Mg(2+)
  Location: Cytoplasm
  Evidence for the pathway: by sequence model

Sub-pathway: UDP-N-acetyl-alpha-D-glucosamine from N-acetyl-alpha-D-glucosamine 1-phosphate
Step 1 of 1: Bifunctional protein GlmU, gene glmU (MRA_1026), UniProt A5U161, EC 2.7.7.23, 2.3.1.157
  alpha-D-glucosamine 1-phosphate + acetyl-CoA = N-acetyl-alpha-D-glucosamine 1-phosphate + CoA + H(+) [RHEA:13725]
  N-acetyl-alpha-D-glucosamine 1-phosphate + UTP + H(+) = UDP-N-acetyl-alpha-D-glucosamine + diphosphate [RHEA:13509]
  Cofactors: Mg(2+)
  Location: Cytoplasm
  Evidence for the pathway: by sequence model

Pathway: UDP-N-acetyl-alpha-D-glucosamine biosynthesis (nucleotide-sugar biosynthesis) in Mycobacterium tuberculosis (strain ATCC 25177 / H37Ra).
